# Dofetilide (JAN/USP/INN)
KEGG drug D00647
Also called: Tikosyn (TN)

[Properties]
* Formula: C19H27N3O5S2
* Exact mass: 441.1392
* Mol weight: 441.57

[Efficacy]
* Antiarrhythmic, Potassium channel blocker

[Targets]
* KCNH2

[Class]
* Cardiovascular agent
* DG01653  Antiarrhythmics
* DG01648  Class III antiarrhythmic agent

[Classification]
* Anatomical Therapeutic Chemical (ATC) classification > C CARDIOVASCULAR SYSTEM > C01 CARDIAC THERAPY > C01B ANTIARRHYTHMICS, CLASS I AND III > C01BD Antiarrhythmics, class III > C01BD04 Dofetilide
* USP drug classification > Cardiovascular Agents > Antiarrhythmics > Vaughn Williams-Class III > Dofetilide
* Drug groups > Cardiovascular agent > DG01653  Antiarrhythmics > DG01648  Class III antiarrhythmic agent
* Drug classes > Cardiovascular agent > DG01653  Antiarrhythmics
* Target-based classification of drugs > Ion channels > Voltage-gated ion channels > Potassium channels > KCNH2
* New drug approvals in the USA [br08319.html] > New molecular entities and new therapeutic biological products
* New drug approvals in the USA, Europe and Japan [br08328.html] > Approval dates by FDA, EMA and PMDA

[Comment]
* Sematilide derivative
* Same as: C07751
* ATC code: C01BD04
* Product: D00647<US>

[Cross-references]
* CAS: 115256-11-6
* PubChem: 7847713
* LigandBox: D00647
* NIKKAJI: J291.759I
